MNXR135076: sn-Glycerol-3-phosphate:(acceptor) 2-oxidoreductase

Reaction: AH2 (MNXM1102421) + dihydroxyacetone phosphate (MNXM77) = A (MNXM35) + sn-glycerol 3-phosphate (MNXM66)
Not balanced or not checked.
Compounds:
- AH2 (MNXM1102421; seedM:cpd11610)
- dihydroxyacetone phosphate (MNXM77; chebi:57642), C3H5O6P, charge -2, SMILES O=C(CO)COP(=O)([O-])[O-]
- A (MNXM35; chebi:13193), H4*, charge 0, SMILES [H][*]([H])([H])[H]
- sn-glycerol 3-phosphate (MNXM66; chebi:57597), C3H7O6P, charge -2, SMILES O=P([O-])([O-])OC[C@H](O)CO
EC numbers: 1.1.99.4 (dehydrogluconate dehydrogenase); 1.1.99.5 (Transferred entry: 1.1.5.3)

The same reaction in each source database:
- ModelSEED rxn05900 (sn-Glycerol-3-phosphate:(acceptor) 2-oxidoreductase): Glycerol-3-phosphate + A = Glycerone-phosphate + AH2
